Hdac3: innate immunity interactions
Curated in InnateDB. Organism: Mus musculus.

Hdac3 physically associates with Alpl promoter (physical association; Alpl DNA). chromatin immunoprecipitation assay, fibroblast, embryonic fibroblast cell line, PMID 22270475
Ncor1 and Hdac3 physically associate with Zbtb7c (physical association). anti bait coimmunoprecipitation, fibroblast, embryonic fibroblast cell line, PMID 22253232